MNXR151420: glutathione transferase

Reaction: RX (MNXM1107594) + glutathione (MNXM490899) = HX (MNXM727918) + an S-substituted glutathione (MNXM734335)
Not balanced or not checked.
EC numbers: 2.5.1.18 (glutathione transferase)

The same reaction in each source database:
- MetaCyc GSHTRAN-RXN: glutathione + RX => a glutathione-S-conjugate + HX
